Organism: Pseudomonas mendocina ymp
Source: RegPrecise 3
Regulator type: Transcription factor
Regulation mode: repressor
Size: 4 genes in 3 operons
Method: comparative genomics reconstruction; positions are relative to the first gene's start codon

Regulated operons:
Operon fabA
  Site: AGAGTACAACTGTACTCA at -144 (score 5.5)
  fabA (Pmen_2469): 3-hydroxydecanoyl-[acyl-carrier-protein] dehydratase (EC 4.2.1.60)
Operon plsC
  Site: AGTGAACGCCCGTACACT at -47 (score 5.2)
  plsC (Pmen_2584): 1-acyl-sn-glycerol-3-phosphate acyltransferase (EC 2.3.1.51)
Operon desC-desB
  Sites: AGTGAACAACTGTTGACT at -71 (score 5.9); TGTGCACAAGTGTTCACT at -29 (score 5.3)
  desC (Pmen_0668): Flavodoxin reductases (ferredoxin-NADPH reductases) family 1
  desB (Pmen_0669): Acyl-CoA delta-9-desaturase, DesB

Regulon: DesT regulon
Biological process: Fatty acid biosynthesis
Effector: Unsaturated acyl-CoA; Unsaturated acyl-ACP
Regulator family: TetR
Regulator locus tag: Pmen_0667
Regulog: DesT - Pseudomonadaceae
